Pathway: L-leucine biosynthesis
Organism: Mycobacterium leprae (strain Br4923)

Class: Amino-acid biosynthesis

Sub-pathway: L-leucine from 3-methyl-2-oxobutanoate
Step 2 of 4: 3-isopropylmalate dehydratase small subunit, gene leuD (MLBr01684), UniProt B8ZS11, EC 4.2.1.33
  (2R,3S)-3-isopropylmalate = (2S)-2-isopropylmalate [RHEA:32287]
  Evidence for the pathway: by sequence model
Step 3 of 4: 3-isopropylmalate dehydrogenase, gene leuB (MLBr01691), UniProt B8ZS15, EC 1.1.1.85
  (2R,3S)-3-isopropylmalate + NAD(+) = 4-methyl-2-oxopentanoate + CO2 + NADH [RHEA:32271]
  Cofactors: Mg(2+), Mn(2+)
  Location: Cytoplasm
  Evidence for the pathway: by sequence model
